MTR (Homo sapiens): relations recorded in HumanCyc
These relations were computed from reaction records, so a cited paper may support only one of the underlying steps.

MTR catalyses a step that precedes the step catalysed by DMGDH [PMID 2407589, 6180732, 9013615]; FTCD [PMID 2407589, 7901203, 8968736, 8968737, 9013615, 10773664 and 1 more]; MARS1 [PMID 2407589, 8968737, 9013615, 10978155, 11714285]; MARS2 [PMID 2407589, 9013615].